Tebuconazole
KEGG compound C18489

[Properties]
* Formula: C16H22ClN3O
* Exact mass: 307.1451
* Mol weight: 307.82

[Classification]
* Pesticides > Pesticides > Fungicides > Conazole fungicides

[Cross-references]
* CAS: 107534-96-3
* PubChem: 124489163
* ChEBI: 81781
